Pathway figure: Reproductive-Stage Heat Stress in Cereals: Impact, Plant Responses and Strategies for Tolerance Improvement
Paper: Reproductive-Stage Heat Stress in Cereals: Impact, Plant Responses and Strategies for Tolerance Improvement. Tinashe Zenda, et al. Int J Mol Sci. 2022 Jul;23(13):6929. PMC9266455, F1

Caption: Molecular regulatory networks underpinning plant HS response and HS memory. HS alters plasma membrane (PM) fluidity, thereby initiating a lipid signalling pathway and inducting Ca2+ channels. Other PM-embedded receptors, such as the CNGCs, RBOHs, etc., perceive HS signals. Elevated cytosolic Ca2+ ions evoke the Ca2+signalling pathways, mediated by the calmodulins (CaMs), CBKs or CDPKs (see text for details). The CaM interacts with CBK3 and CaM-binding protein phosphatase 7 (PP7) to activate HSFA1 by phosphorylation and enhanced regulation, respectively. The HSFA1 regulates the induction of several other HSFs, including HSFA2, dehydration-responsive element-binding 2A (DREB2A), HSFA7s, and micro-RNAs (miRNAs, e.g., miR398) that initiate the expression of HSPs and other heat stress-inducible genes, which eventually orchestrates physiological responses precipitating thermotolerance acquisition. Meanwhile, the ROS (H2O2) sensed by the RBOHs, together with nitric oxide (NO) and metabolic H202 generated from chloroplasts, mitochondria, etc., trigger ROS build-up, which initiates the ROS signalling pathway, and ultimately alters the expression of HSPs and other HS-inducible genes, via the activation of monomeric HSFs (inactive form in the cytoplasm), which yield oligomeric HSFs (active form which is translocated into the nucleus) to activate HSP gene expression. The PM-sensed HS signals, or ROS burst emanating from the endoplasmic reticulum (ER)-generated HS also activate the cytoplasmic protein response (CPR) and unfolded protein response (UPR) mechanisms. The UPR network is largely mediated by the inositol-requiring protein-1 (IRE1)-bZIP60 mRNA and the site-1/site-2 proteases (S1P/S2P)-bZIP28 pathways. Upon ER stress, IRE1 catalyzes the splicing of the bZIP60 mRNA into a truncated bZIP60 (s) variant that encodes a bZIP60 protein lacking a transmembrane domain, which allows for its translocation from the ER into the nucleus, where it will activate HS-responsive genes expression. Under benign conditions, BiP (an ER-embedded chaperone) maintains bZIP28 at the ER. However, ER stress causes the relocation of bZIP28 to the Golgi apparatus, where it undergoes proteolytic processing, consequently triggering nuclear relocation of its cytoplasm-facing domain, where it ultimately evokes HS-responsive genes expression. Meanwhile, histone modification (HM) and chromatin remodelling (CR) also stimulate HS-inducible gene expression. In addition, HM, CR, ONSEN and some transposons modulate plant HS memory (HSM). Heat-intolerant 4 (HIT4) is a central regulator of CR in response to HS and facilitates nucleosome dispersion leading to the release of transcriptional gene silencing. HSFA2-derived HM offers transient HSM that lasts for a few days and facilitates rapid gene reactivation, whereas CR, ONSEN, and transposons-mediated HSM last for a longer period and provides long-term adaptation to plant HS. Note: Dashed lines and question marks signify links yet to be confirmed. Other abbreviations mentioned in the diagram: GPRCRs, G-protein coupled receptors; PLC, phospholipase C; IP3, inositol triphosphate; CSD1, copper/zinc superoxide dismutase 1 (CSD1); DDM1, DNA methylation 1; MOM1, Morpheus’ molecule 1.
